MNXR164056: (S)-limonene 7-monooxygenase

Reaction: (4S)-perillyl aldehyde + an oxidized flavin + 2 H2O = a reduced flavin + (4S)-perillyl alcohol + O2
Not balanced or not checked.
EC numbers: 1.14.14.52 ((S)-limonene 7-monooxygenase)

The same reaction in each source database:
- MetaCyc RXN-18735: (S)-perillyl alcohol + dioxygen + a reduced [NADPH-hemoprotein reductase] => (4S)-perillyl aldehyde + 2 H2O + an oxidized [NADPH-hemoprotein reductase]
